Osbpl9: innate immunity interactions
Curated in InnateDB. Organism: Mus musculus.

Stat4 interacts with Osbpl9 (transcriptional regulation; Osbpl9 dna). chromatin immunoprecipitation array, CD4-positive helper T cell, PMID 19710469